A compound

[Properties]
  Formula: C4H9NO2
  Exact mass: 103.0633
  Mol weight: 103.12

[Reactions]
  this compound + 2-Oxoglutarate <=> 2-Oxobutanoate + L-Glutamate (R10991, EC 2.6.1.42)
  L-Alanine + 2-Oxobutanoate <=> Pyruvate + this compound (R10992, EC 2.6.1.44)
  ATP + L-Glutamate + this compound <=> ADP + Orthophosphate + gamma-L-Glutamyl-L-2-aminobutyrate (R10993, EC 6.3.2.2)

[Pathways]
  Cysteine and methionine metabolism (map00270)
  Metabolic pathways (map01100)
  2-Oxocarboxylic acid metabolism (map01210)

[Classification]
  Lipids > FA  Fatty acyls > FA01 Fatty Acids and Conjugates > FA0110 Amino fatty acids

The compound described above: (S)-2-Aminobutanoate
KEGG compound C02356
Also called: (S)-2-Aminobutanoic acid; (S)-2-Aminobutyric acid

[Cross-references]
  PubChem: 5403
  LIPIDMAPS: LMFA01100034
  PDB-CCD: ABA[PDBj] UNK[PDBj]
  NIKKAJI: J7.749F
